Relations of Homo sapiens RHOQ in Comparative Toxicogenomics Database, through Pathway Commons
This database curates links between chemicals and genes. Its gene-to-gene pairs are inferred by rule, often only because both genes are linked to the same chemical, so the cited papers may not show a direct effect.

RHOQ has its expression controlled by NOG [PMID 27188386].
RHOQ is affected by 2,3,7,8-tetrachlorodibenzodioxine [PMID 21570461, 22574217]; Arsenic [PMID 21291286]; Arsenic Trioxide [PMID 20458559]; Enterolactone [PMID 19167446]; N-methyl-4-phenylpyridinium [PMID 24810058]; Resveratrol [PMID 19167446, 23557933]; Vincristine [PMID 23649840]; Vitamin E [PMID 19244175]; all-trans-retinoic acid [PMID 15498508]; aristolochic acid A [PMID 33212167]; benzo[a]pyrene diol epoxide I [PMID 19150397, 20018196]; bisphenol A [PMID 22576693, 25047013, 25181051, 28505145, 30816183, 30903817 and 1 more]; butanal [PMID 26079696]; carbamazepine [PMID 24752500]; cisplatin [PMID 27392435]; copper(II) sulfate [PMID 19549813]; coumestrol [PMID 19167446]; cyclosporin A [PMID 20106945, 21632981, 25562108, 27989131]; dexamethasone [PMID 25047013]; diallyl trisulfide [PMID 34995734]; diazinon [PMID 22964155]; dibutyl phthalate [PMID 36375677]; diclofenac [PMID 24752500]; dorsomorphin [PMID 27188386]; entinostat [PMID 26272509, 27188386].
RHOQ is affected by gadodiamide [PMID 20959327]; genistein [PMID 22228119]; isobutanol [PMID 29432896]; methylmercury chloride [PMID 23179753, 26272509, 27188386, 28001369]; paracetamol [PMID 22230336]; phenylmercury acetate [PMID 26272509, 27188386]; sodium arsenite [PMID 34032870]; sunitinib [PMID 31533062]; tamibarotene [PMID 15498508]; tamoxifen [PMID 14699072]; trichostatin A [PMID 24935251, 26272509, 27188386]; tunicamycin [PMID 22378314]; urethane [PMID 28818685]; valproic acid [PMID 17963808, 19101580, 23179753, 24383497, 24935251, 25979313 and 4 more].